Curated chemical-gene interactions, Comparative Toxicogenomics Database
Organism: Homo sapiens

Interactions in context:
- the compound inhibits the reaction [ALOX5AP protein results in increased susceptibility to [Histamine results in increased abundance of Leukotriene B4]] (PMID 9609743)
- the compound inhibits the reaction [Histamine results in increased expression of CXCL8 mRNA] (PMID 9609743)

Compound: L 655238 (MeSH C095607)
